iSbBS512_1146: Valine, Leucine, and Isoleucine Metabolism
Organism: Shigella boydii CDC 3083-94
16 reactions and 13 genes.

reaction | equation | compartment | EC | gene rule | PMID
DHAD1: Dihydroxy-acid dehydratase (2,3-dihydroxy-3-methylbutanoate) | (R)-2,3-Dihydroxy-3-methylbutanoate → 3-Methyl-2-oxobutanoate + H2O | cytosol | 4.2.1.9 | ilvD [SbBS512_E4149] | -
IPPS: 2-isopropylmalate synthase | 3-Methyl-2-oxobutanoate + Acetyl-CoA + H2O → 3-Carboxy-3-hydroxy-4-methylpentanoate + Coenzyme A + H+ | cytosol | 2.3.3.13 | leuA [SbBS512_E0068] | -
IPPMIb: 2-isopropylmalate hydratase | 2-Isopropylmaleate + H2O ⇌ 3-Carboxy-3-hydroxy-4-methylpentanoate | cytosol | 4.2.1.33 | leuD [SbBS512_E0065] and leuC [SbBS512_E0066] | -
VALTA: Valine transaminase | 2-Oxoglutarate + L-Valine ⇌ 3-Methyl-2-oxobutanoate + L-Glutamate | cytosol | 2.6.1.42, 2.6.1.6 | ilvE [SbBS512_E4150] | -
VPAMTr_copy1: Valine-pyruvate aminotransferase | 3-Methyl-2-oxobutanoate + L-Alanine ⇌ Pyruvate + L-Valine | cytosol | 2.6.1.66 | SbBS512_E3950 | -
ACHBS: 2-aceto-2-hydroxybutanoate synthase | 2-Oxobutanoate + H+ + Pyruvate → (S)-2-Aceto-2-hydroxybutanoate + CO2 | cytosol | 2.2.1.6 | ilvN [SbBS512_E4249] and ilvB [SbBS512_E4248] | -
KARA2: Ketol-acid reductoisomerase (2-Acetolactate) | (S)-2-Aceto-2-hydroxybutanoate + H+ + Nicotinamide adenine dinucleotide phosphate - reduced ⇌ (R)-2,3-Dihydroxy-3-methylpentanoate + Nicotinamide adenine dinucleotide phosphate | cytosol | 1.1.1.86 | ilvC [SbBS512_E4146] | -
DHAD2: Dihydroxy-acid dehydratase (2,3-dihydroxy-3-methylpentanoate) | (R)-2,3-Dihydroxy-3-methylpentanoate → (S)-3-Methyl-2-oxopentanoate + H2O | cytosol | 4.2.1.9 | ilvD [SbBS512_E4149] | -
ILETA: Isoleucine transaminase | 2-Oxoglutarate + L-Isoleucine ⇌ (S)-3-Methyl-2-oxopentanoate + L-Glutamate | cytosol | 2.6.1.42 | ilvE [SbBS512_E4150] | -
LEUTAi: Leucine transaminase (irreversible) | 4-Methyl-2-oxopentanoate + L-Glutamate → 2-Oxoglutarate + L-Leucine | cytosol | 2.6.1.42, 2.6.1.6, 2.6.1.67 | ilvE [SbBS512_E4150] or tyrB [SbBS512_E4541] | -
ACLS: Acetolactate synthase | H+ + 2 Pyruvate → (S)-2-Acetolactate + CO2 | cytosol | 2.2.1.6 | ilvN [SbBS512_E4249] and ilvB [SbBS512_E4248] | -
KARA1: Ketol-acid reductoisomerase (2,3-dihydroxy-3-methylbutanoate) | (R)-2,3-Dihydroxy-3-methylbutanoate + Nicotinamide adenine dinucleotide phosphate ⇌ (S)-2-Acetolactate + H+ + Nicotinamide adenine dinucleotide phosphate - reduced | cytosol | 1.1.1.86, 1.1.1.383 | ilvC [SbBS512_E4146] | -
IPMD: 3-isopropylmalate dehydrogenase | 3-Carboxy-2-hydroxy-4-methylpentanoate + Nicotinamide adenine dinucleotide → 3-Carboxy-4-methyl-2-oxopentanoate + H+ + Nicotinamide adenine dinucleotide - reduced | cytosol | 1.1.1.85 | leuB [SbBS512_E0067] | -
OMCDC: 2-Oxo-4-methyl-3-carboxypentanoate decarboxylation | 3-Carboxy-4-methyl-2-oxopentanoate + H+ → 4-Methyl-2-oxopentanoate + CO2 | cytosol | 1.1.1.85 | none (spontaneous) | -
IPPMIa: 3-isopropylmalate dehydratase | 3-Carboxy-2-hydroxy-4-methylpentanoate ⇌ 2-Isopropylmaleate + H2O | cytosol | 4.2.1.33 | leuD [SbBS512_E0065] and leuC [SbBS512_E0066] | -
THRD_L: L-threonine deaminase | L-Threonine → 2-Oxobutanoate + Ammonium | cytosol | 4.3.1.19 | tdcB [SbBS512_E3240] or ilvA [SbBS512_E4147] | -